Relations of Homo sapiens SIN3A in PANTHER, through Pathway Commons
The pairs below are inferred automatically from reactions and complexes. Any citations are for those, not for the pair itself.

SIN3A is in a complex with HTT; NCOR1 [PMID 10049357, 11013263]; NCOR2 [PMID 9139820, 9150137, 11013263, 11486045, 11731482].